Subunit: TNR
Organism: Homo sapiens

Complexes listed under this subunit:
1. Tenascin-R complex: TNR [ComplexPortal; PMID 25793574, 4276457, 10748320, 25131780, 15096637, 14755292, 22634605, 8161529]